A KEGG BRITE hierarchy (part 18 of 34)

## 2. Transferase reactions
      R10099 UDP-2-acetamido-4-amino-2,4,6-trideoxy-alpha-D-glucose + Acetyl-CoA  UDP-N,N'-diacetylbacillosamine + CoA
    2.3.1.204
      R12432 Dihydrolipoylprotein + Lipoyl-carrier protein E2  Glycine cleavage system H + Enzyme N6-(dihydrolipoyl)lysine
    2.3.1.205
      R10200 Acetyl-CoA + Fumigaclavine B  CoA + Fumigaclavine A
    2.3.1.206
      R10171 3 Malonyl-CoA + Hexanoyl-CoA  3 CoA + 3,5,7-Trioxododecanoyl-CoA + 3 CO2
    2.3.1.207
      R10172 Octanoyl-CoA + Malonyl-[acyl-carrier protein]  3-Oxodecanoyl-[acp] + CoA + CO2
    2.3.1.208
      R10173 Malonyl-CoA + 2-Hydroxybenzoyl-CoA  2 CoA + 4-Hydroxycoumarin + CO2
    2.3.1.209
      R10174 Acetyl-CoA + dTDP-4-amino-4,6-dideoxy-D-glucose  CoA + dTDP-4-acetamido-4,6-dideoxy-D-glucose
    2.3.1.210
      R10142 Acetyl-CoA + dTDP-4-amino-4,6-dideoxy-D-galactose  CoA + dTDP-4-acetamido-4,6-dideoxy-alpha-D-galactose
    2.3.1.211
      R10233 2 p-Coumaroyl-CoA + Malonyl-CoA + H2O  3 CoA + Bisdemethoxycurcumin + 2 CO2
    2.3.1.212
      R10234 p-Coumaroyl-CoA + Malonyl-CoA + H2O  2 CoA + 4-Hydroxycinnamoylmethane + 2 CO2
    2.3.1.213
      R10236 p-Coumaroyl-D-glucose + Cyanidin 3-O-(6''-glucosyl-2''-xylosylgalactoside)  beta-D-Glucose + Cyanidin 3-O-[6-O-(6-O-4-hydroxycinnamoyl-beta-D-glucosyl)-2-O-beta-D-xylosyl-beta-D-galactoside]
    2.3.1.214
      R06800 4'''-Demalonylsalvianin + Malonyl-CoA  Salvianin + CoA
    2.3.1.215
      R10237 p-Coumaroyl-CoA + Anthocyanidin 3-O-beta-D-glucoside  CoA + Anthocyanidin 3-O-[6-O-(4-hydroxycinnamoyl)-beta-D-glucoside]
      R06544 Cyanidin 3-O-glucoside + p-Coumaroyl-CoA  Cyanidin 3-O-(6-O-p-coumaroyl)glucoside + CoA
      R06545 Cyanidin 3,5-O-diglucoside + p-Coumaroyl-CoA  Cyanidin 3-O-(6-O-p-coumaroyl)glucoside-5-O-glucoside + CoA
      R07873 Pelargonidin 3-O-glucoside + Caffeoyl-CoA  Pelargonidin 3-O-(6-caffeoyl-beta-D-glucoside) + CoA
      R07876 Pelargonin + Caffeoyl-CoA  Pelargonidin 3-O-(6-caffeoyl-beta-D-glucoside) 5-O-beta-D-glucoside + CoA
      R07926 Delphinidin 3-O-glucoside + Caffeoyl-CoA  Delphinidin 3-O-(6-caffeoyl-beta-D-glucoside) + CoA
      R07927 Pelargonidin 3-O-glucoside + p-Coumaroyl-CoA  Pelargonidin 3-(6-p-coumaroyl)glucoside + CoA
      R07928 Cyanidin 3-O-glucoside + Caffeoyl-CoA  Cyanidin 3-(6-p-caffeoyl)glucoside + CoA
      R07929 Delphinidin 3-O-glucoside + p-Coumaroyl-CoA  Delphinidin 3-(6-p-coumaroyl)glucoside + CoA
    2.3.1.216
      R10238 5 Malonyl-CoA  5 CoA + 5,7-Dihydroxy-2-methyl-4H-chromen-4-one + 5 CO2 + H2O
    2.3.1.217
      R08810 Feruloyl-diketide-CoA + Feruloyl-CoA + H2O  Curcumin + 2 CoA + CO2
      R08808 p-Coumaroyl-diketide-CoA + Feruloyl-CoA + H2O  Demethoxycurcumin + 2 CoA + CO2
    2.3.1.218
      R08805 p-Coumaroyl-CoA + Malonyl-CoA  p-Coumaroyl-diketide-CoA + CoA + CO2
      R08806 Feruloyl-CoA + Malonyl-CoA  Feruloyl-diketide-CoA + CoA + CO2
    2.3.1.219
      R08807 p-Coumaroyl-diketide-CoA + p-Coumaroyl-CoA + H2O  Bisdemethoxycurcumin + 2 CoA + CO2
      R08809 Feruloyl-diketide-CoA + p-Coumaroyl-CoA + H2O  Demethoxycurcumin + 2 CoA + CO2
    2.3.1.220
      R02447 3 Malonyl-CoA + Benzoyl-CoA  4 CoA + 2,4,6-Trihydroxybenzophenone + 3 CO2
    2.3.1.221
      R10239 7 Malonyl-CoA + Hexanoyl-[acp]  7 CoA + Norsolorinic acid anthrone + Acyl-carrier protein + 7 CO2 + 2 H2O
    2.3.1.222
      R00921 Propanoyl-CoA + Orthophosphate  Propanoyl phosphate + CoA
    2.3.1.223
      R09839 3-Oxo-5,6-dehydrosuberyl-CoA + CoA  5-Carboxy-2-pentenoyl-CoA + Acetyl-CoA
    2.3.1.224
      R10473 Acetyl-CoA + Benzyl alcohol  CoA + Benzyl acetate
      R10474 Acetyl-CoA + Cinnamyl alcohol  CoA + Cinnamyl acetate
    2.3.1.225
      R10484 Palmitoyl-CoA + [Protein]-L-cysteine  S-Palmitoylprotein + CoA
    2.3.1.226
      R10485 Malonyl-CoA + (S)-1-Pyrroline-5-carboxylate + H2O  CoA + (2S,5S)-trans-Carboxymethylproline + CO2
    2.3.1.227
      R10514 Acetyl-CoA + GDP-4-amino-4,6-dideoxy-alpha-D-mannose  CoA + GDP-4-acetamido-4,6-dideoxy-alpha-D-mannose
    2.3.1.228
      R10526 3-Methylbutanoyl-CoA + S-Adenosyl-L-methionine  CoA + 5'-Methylthioadenosine + N-Isovaleryl-L-homoserine lactone
    2.3.1.229
      R10529 p-Coumaroyl-CoA + S-Adenosyl-L-methionine  CoA + 5'-Methylthioadenosine + N-(4-Coumaroyl)-L-homoserine lactone
    2.3.1.230
      R10589 3-Oxodecanoate + Anthraniloyl-CoA  CoA + 2-Heptyl-4(1H)-quinolone + CO2 + H2O
      R10590 Octanoyl-CoA + L-Cysteinyl-protein  S-Octanoyl-L-cysteinyl-protein + CoA
      R11589 S-Octanoyl-L-cysteinyl-protein + (2-Aminobenzoyl)acetate  1-(2-Aminophenyl)decane-1,3-dione + CO2 + L-Cysteinyl-protein
      R11590 1-(2-Aminophenyl)decane-1,3-dione  2-Heptyl-4(1H)-quinolone + H2O
    2.3.1.231
      R10587 7-[(3S)-3-Amino-3-(methoxycarbonyl)propyl]wyosine in tRNA(Phe) + S-Adenosyl-L-methionine + CO2  Wybutosine in tRNA(Phe) + S-Adenosyl-L-homocysteine
    2.3.1.232
      R10681 Anthraniloyl-CoA + Methanol  CoA + O-Methyl anthranilate
    2.3.1.233
      R10965 5 Malonyl-CoA  1,3,6,8-Naphthalenetetrol + 5 CoA + 5 CO2 + H2O
    2.3.1.234
      R10648 L-Threonylcarbamoyladenylate + tRNA adenine  AMP + N6-L-Threonylcarbamoyladenine in tRNA
    2.3.1.235
      R10960 10 Malonyl-CoA  Tetracenomycin F2 + 10 CoA + 10 CO2 + 2 H2O
      R06643 10 Malonyl-CoA + Acyl-carrier protein  3,5,7,9,11,13,15,17,19-Nonaoxo-eicosanoyl-[acp] + 10 CO2 + 10 CoA
      R09269 3,5,7,9,11,13,15,17,19-Nonaoxo-eicosanoyl-[acp]  9,14-Decaketide intermediate 1 + 2 H2O
    2.3.1.236
      R11124 Acetyl-CoA + 5 Malonyl-CoA + 3 NADPH + 3 H+  5-Methyl-1-naphthoate + 6 CoA + 5 CO2 + 4 H2O + 3 NADP+
    2.3.1.237
      R11125 Acetyl-CoA + 5 Malonyl-CoA + 2 NADPH + 2 H+  2-Hydroxy-5-methyl-1-naphthoate + 6 CoA + 5 CO2 + 3 H2O + 2 NADP+
    2.3.1.238
      R11126 Monacolin J acid + (S)-2-Methylbutanoyl-[acp]  Lovastatin acid + Acyl-carrier protein
    2.3.1.239
      R06458 5 (S)-Methylmalonyl-CoA + Malonyl-CoA + 5 NADPH + 5 H+  10-Deoxymethynolide + 6 CoA + 6 CO2 + 5 NADP+ + 2 H2O
    2.3.1.240
      R06459 6 (S)-Methylmalonyl-CoA + Malonyl-CoA + 5 NADPH + 5 H+  Narbonolide + 7 CoA + 7 CO2 + 5 NADP+ + 2 H2O
    2.3.1.241
      R05146 Dodecanoyl-[acyl-carrier protein] + KDO2-lipid IVA  Lauroyl-KDO2-lipid IV(A) + Acyl-carrier protein
    2.3.1.242
      R10906 Hexadecenoyl-[acyl-carrier protein] + KDO2-lipid IVA  (9Z)-Hexadec-9-enoyl-KDO2-lipid IV(A) + Acyl-carrier protein
    2.3.1.243
      R05075 Tetradecanoyl-[acp] + Lauroyl-KDO2-lipid IV(A)  KDO2-lipid A + Acyl-carrier protein
      R12197 Tetradecanoyl-[acp] + (9Z)-Hexadec-9-enoyl-KDO2-lipid IV(A)  Palmitoleoyl-myristoyl-KDO2-lipid A + Acyl-carrier protein
    2.3.1.244
      R11445 2 Malonyl-CoA + Acyl-carrier protein + 2 NADPH + 2 H+ + S-Adenosyl-L-methionine  (S)-2-Methylbutanoyl-[acp] + 2 CoA + 2 CO2 + 2 NADP+ + S-Adenosyl-L-homocysteine + H2O
    2.3.1.245
      R11182 Glycerone phosphate + Acetyl-CoA  3-Hydroxy-5-phosphooxypentane-2,4-dione + CoA
    2.3.1.246
      R06625 4 Malonyl-CoA  3,5-Dihydroxyphenylacetyl-CoA + 3 CoA + 4 CO2 + H2O
    2.3.1.247
      R10564 (S)-5-Amino-3-oxohexanoic acid + Acetyl-CoA  L-3-Aminobutyryl-CoA + Acetoacetate
    2.3.1.248
      R11199 2 Sinapoyl-CoA + Spermidine  2 CoA + N1,N8-Bis(sinapoyl)spermidine
    2.3.1.249
      R11200 2 p-Coumaroyl-CoA + Spermidine  2 CoA + N1,N8-Bis(4-coumaroyl)spermidine
    2.3.1.250
      R11201 Palmitoleoyl-CoA + [Wnt]-L-serine  CoA + [Wnt]-O-(9Z)-hexadec-9-enoyl-L-serine
    2.3.1.251
      R11223 Palmitoylphosphatidylcholine + Hexa-acyl lipid A in lipopolysaccharide  2-Acyl-sn-glycero-3-phosphocholine + Hepta-acyl lipid A in lipopolysaccharide
      R12187 Palmitoylphosphatidylcholine + 2,3,2'3'-Tetrakis(3-hydroxytetradecanoyl)-D-glucosaminyl-1,6-beta-D-glucosamine 1,4'-bisphosphate  2-Acyl-sn-glycero-3-phosphocholine + Lipid IVB
      R12206 Palmitoylphosphatidylcholine + Lipid IIA  2-Acyl-sn-glycero-3-phosphocholine + Lipid IIB
      R12200 Palmitoylphosphatidylcholine + Deacyl-lipid IVA  2-Acyl-sn-glycero-3-phosphocholine + Deacyl-lipid IVB
      R12211 Palmitoylphosphatidylcholine + KDO2-lipid A  2-Acyl-sn-glycero-3-phosphocholine + C16-KDO2-lipid A
    2.3.1.252
      R05189 Acyl-CoA + n Methylmalonyl-CoA + 2n NADPH + 2n H+ + Acyl-carrier protein  Multi-methyl-branched acyl-[acp] + (n+1) CoA + n CO2 + 2n NADP+ + n H2O
      R11451 Stearoyl-CoA + 3 Methylmalonyl-CoA + 6 NADPH + 6 H+ + Acyl-carrier protein  C27-Mycolipanoyl-[acp] + 4 CoA + 3 CO2 + 6 NADP+ + 3 H2O
    2.3.1.253
      R10967 3 Malonyl-CoA  Phloroglucinol + 3 CoA + 3 CO2
    2.3.1.260
      R11516 Malonamoyl-[acyl-carrier protein] + 8 Malonyl-CoA  18-Carbamoyl-3,5,7,9,11,13,15,17-octaoxooctadecanoyl-[acp] + 8 CO2 + 8 CoA
    2.3.1.261
      R11615 4-Hydroxybenzoyl-[acp] + 8 Malonyl-CoA + 16 NADPH + 16 H+  17-(4-Hydroxyphenyl)heptadecanoyl-[acp] + 8 CO2 + 8 CoA + 16 NADP+ + 8 H2O
      R11616 4-Hydroxybenzoyl-[acp] + 9 Malonyl-CoA + 18 NADPH + 18 H+  19-(4-Hydroxyphenyl)nonadecanoyl-[acp] + 9 CO2 + 9 CoA + 18 NADP+ + 9 H2O
    2.3.1.262
      R11586 Anthraniloyl-CoA + L-Cysteinyl-protein  S-Anthraniloyl-L-cysteinyl-protein + CoA
      R11587 S-Anthraniloyl-L-cysteinyl-protein + Malonyl-CoA  (2-Aminobenzoyl)acetyl-CoA + CO2 + S-Anthraniloyl-L-cysteinyl-protein
      R11588 Anthraniloyl-CoA + Malonyl-CoA  (2-Aminobenzoyl)acetyl-CoA + CoA + CO2
    2.3.1.263
      R00399 D-Alanine + Acetyl-CoA  2-Amino-4-oxopentanoic acid + CoA
    2.3.1.264
      R11701 Acetyl-CoA + (3S)-3,6-Diaminohexanoate  CoA + (3S)-6-Acetamido-3-aminohexanoate
    2.3.1.265
      R11781 Acyl-CoA + 2,6-Di-O-alpha-D-mannosyl-1-phosphatidyl-1D-myo-inositol  CoA + 2-O-(6-O-Acyl-alpha-D-mannosyl)-6-O-alpha-D-mannosyl-1-phosphatidyl-1D-myo-inositol
      R11782 Acyl-CoA + 2-O-(alpha-D-Mannosyl)-1-phosphatidyl-1D-myo-inositol  CoA + 2-O-(6-O-Acyl-alpha-D-mannosyl)-1-phosphatidyl-1D-myo-inositol
      R12039 Acyl-CoA + Phosphatidyl-myo-inositol monomannoside  CoA + Triacylated phosphatidyl-myo-inositol monomannoside
      R12042 Acyl-CoA + Phosphatidyl-myo-inositol dimannoside  CoA + Triacylated phosphatidyl-myo-inositol dimannoside
    2.3.1.266
      R04316 Acetyl-CoA + Ribosomal-protein L-alanine  CoA + Ribosomal-protein N-acetyl-L-alanine
    2.3.1.267
      R04316 Acetyl-CoA + Ribosomal-protein L-alanine  CoA + Ribosomal-protein N-acetyl-L-alanine
    2.3.1.268
      R11957 Acetyl-CoA + Ethanol  CoA + Ethyl acetate
    2.3.1.270
      R12086 Lyso-ornithine lipid + Acyl-[acyl-carrier protein]  Ornithine lipid + Acyl-carrier protein
    2.3.1.271
      R12085 Acetyl-CoA + L-Glutamate 5-semialdehyde  CoA + N-Acetyl-L-glutamate 5-semialdehyde
    2.3.1.272
      R12087 2 2-Acetylphloroglucinol  2,4-Diacetylphloroglucinol + Phloroglucinol
    2.3.1.273
      R12159 Octanoyl-CoA + 2-O-[alpha-D-Glucopyranosyl-(1->6)-alpha-D-glucopyranosyl]-D-glycerate  CoA + 2-O-[6-O-Octanoyl-alpha-D-glucopyranosyl-(1->6)-alpha-D-glucopyranosyl]-D-glycerate
    2.3.1.274
      R12240 Acyl-[acyl-carrier protein] + Orthophosphate  Acyl phosphate + Acyl-carrier protein
    2.3.1.275
      R12241 Acyl phosphate + sn-Glycerol 3-phosphate  1-Acyl-sn-glycerol 3-phosphate + Orthophosphate
    2.3.1.276
      R12242 Acetyl-CoA + alpha-D-Galactosamine 1-phosphate  CoA + N-Acetyl-alpha-D-galactosamine 1-phosphate
    2.3.1.277
      R12289 Medium-chain 3-oxoacyl-[acyl-carrier protein] + Glycerone phosphate  2-Oxo-3-(phosphooxy)propyl 3-oxoalkanoate + Acyl-carrier protein
      R13418 3-Oxoacyl-[acyl-carrier protein] + Glycerone phosphate  (4-Alkanoyl-5-oxo-2,5-dihydrofuran-3-yl)methyl phosphate + H2O + Acyl-carrier protein
      R13419 2-Oxo-3-(phosphooxy)propyl 3-oxoalkanoate  (4-Alkanoyl-5-oxo-2,5-dihydrofuran-3-yl)methyl phosphate + H2O
    2.3.1.278
      R12288 Mycolipenoyl-CoA + 2-(Long-chain-fatty acyl)-trehalose  2-(Long-chain-fatty acyl)-3-mycolipenoyl-trehalose + CoA
    2.3.1.279
      R12287 Long-chain acyl-CoA + alpha,alpha-Trehalose  2-(Long-chain-fatty acyl)-trehalose + CoA
    2.3.1.280
      R11479 Acetyl-CoA + 2-Aminoethylphosphonate  2-Acetamidoethylphosphonate + CoA
    2.3.1.281
      R12337 6 Malonyl-CoA + 5 NADPH + NADH + 6 H+  (2E,5S,6E,8E,10E)-5-Hydroxydodeca-2,6,8,10-tetraenal + 6 CoA + 5 NADP+ + NAD+ + 6 CO2 + 4 H2O
    2.3.1.284
      R12348 3 3'-(Hydroxy)phthioceranyl-2'-palmitoyl(stearoyl)-2-O-sulfo-alpha,alpha-trehalose  3,6,6'-Tris-(hydroxy)phthioceranyl-2-palmitoyl(stearoyl)-2'-sulfo-alpha,alpha-trehalose + 2 2'-Palmitoyl/stearoyl-2-O-sulfo-alpha,alpha-trehalose
    2.3.1.285
      R11689 (13S,14R)-1,13-Dihydroxy-cis-N-methylcanadine + Acetyl-CoA  (13S,14R)-13-O-Acetyl-1-hydroxy-cis-N-methylcanadine + CoA
    2.3.1.286
      R10634 NAD+ + Protein N6-acetyl-L-lysine + H2O  Nicotinamide + Protein lysine + O-Acetyl-ADP-ribose + H+
      R10633 NAD+ + Histone N6-acetyl-L-lysine + H2O  Nicotinamide + Histone-L-lysine + O-Acetyl-ADP-ribose + H+
    2.3.1.287
      R12380 8 (S)-Methylmalonyl-CoA + Palmitoyl-[(hydroxy)phthioceranic acid synthase] + 16 NADPH + 16 H+  8 CoA + C40-Phthioceranyl-[(hydroxy)phthioceranic acid synthase] + 16 NADP+ + 8 CO2 + 8 H2O
      R12381 7 (S)-Methylmalonyl-CoA + Palmitoyl-[(hydroxy)phthioceranic acid synthase] + 14 NADPH + 14 H+  7 CO2 + C37-Phthioceranyl-[(hydroxy)phthioceranic acid synthase] + 14 NADP+ + 7 CoA + 7 H2O
    2.3.1.288
      R12465 Stearoyl-CoA + 2-Sulfotrehalose  2-O-Sulfo-2'-stearoyl-alpha,alpha-trehalose + CoA
      R12466 Palmitoyl-CoA + 2-Sulfotrehalose  2-O-Sulfo-2'-palmitoyl-alpha,alpha-trehalose + CoA
    2.3.1.289
      R12467 4-Nitrobenzoyl-CoA + Malonyl-CoA + 4 (S)-Methylmalonyl-CoA + 4 NADPH + 4 H+  Demethylluteothin + 5 CO2 + 6 CoA + 4 NADP+ + 3 H2O
    2.3.1.290
      R12468 4-Nitrobenzoyl-CoA + Malonyl-CoA + 6 (S)-Methylmalonyl-CoA + 6 NADPH + 6 H+  Demethyldeoxyspectinabilin + 7 CO2 + 8 CoA + 6 NADP+ + 5 H2O
    2.3.1.291
      R01496 Acyl-CoA + Sphingosine  CoA + N-Acylsphingosine
      R06517 Acyl-CoA + Sphinganine  CoA + Dihydroceramide
    2.3.1.293
      R13266 Ultra-long-chain mono-unsaturated acyl-[acyl-carrier protein] + Malonyl-[acyl-carrier protein]  Ultra-long-chain mono-unsaturated 3-oxo-fatty acyl-[acyl-carrier protein] + CO2 + Acyl-carrier protein
      R13258 Long-chain acyl-[acyl-carrier protein] + Malonyl-[acyl-carrier protein]  Long-chain 3-oxoacyl-[acyl-carrier protein] + CO2 + Acyl-carrier protein
      R13262 Very-long-chain acyl-[acyl-carrier protein] + Malonyl-[acyl-carrier protein]  Very-long-chain 3-oxoacyl-[acyl-carrier protein] + CO2 + Acyl-carrier protein
    2.3.1.294
      R13270 Ultra-long-chain di-unsaturated acyl-[acyl-carrier protein] + Malonyl-[acyl-carrier protein]  Ultra-long-chain di-unsaturated 3-oxo-fatty acyl-[acyl-carrier protein] + CO2 + Acyl-carrier protein
    2.3.1.297
      R01496 Acyl-CoA + Sphingosine  CoA + N-Acylsphingosine
      R06517 Acyl-CoA + Sphinganine  CoA + Dihydroceramide
      R06527 C26-CoA + Phytosphingosine  CoA + Phytoceramide
    2.3.1.298
      R01496 Acyl-CoA + Sphingosine  CoA + N-Acylsphingosine
      R06517 Acyl-CoA + Sphinganine  CoA + Dihydroceramide
    2.3.1.299
      R01496 Acyl-CoA + Sphingosine  CoA + N-Acylsphingosine
      R06517 Acyl-CoA + Sphinganine  CoA + Dihydroceramide
    2.3.1.300
      R12732 3-Methylbutanoyl-CoA + Malonyl-[acyl-carrier protein]  5-Methyl-3-oxohexanoyl-[acyl-carrier-protein] + CoA + CO2
      R12733 2-Methylpropanoyl-CoA + Malonyl-[acyl-carrier protein]  4-Methyl-3-oxopentanoyl-[acyl-carrier-protein] + CoA + CO2
      R12734 (S)-2-Methylbutanoyl-CoA + Malonyl-[acyl-carrier protein]  (4S)-4-Methyl-3-oxohexanoyl-[acyl-carrier-protein] + CoA + CO2
    2.3.1.301
      R12735 Lauroyl-CoA + Malonyl-[acyl-carrier protein]  3-Oxotetradecanoyl-[acp] + CoA + CO2
      R13257 Long-chain acyl-CoA + Malonyl-[acyl-carrier protein]  Long-chain 3-oxoacyl-[acyl-carrier protein] + CoA + CO2
    2.3.1.302
      R12736 p-Coumaroyl-CoA + 5-Hydroxyanthranilate  Avenanthramide A + CoA
      R12737 Caffeoyl-CoA + 5-Hydroxyanthranilate  Avenanthramide C + CoA
    2.3.1.303
      R12738 Acetyl-CoA + G13154  CoA + G13155
    2.3.1.304
      R12791 (3R)-3-Hydroxyacyl-CoA + Poly[(R)-3-hydroxyalkanoate]n(n)  CoA + Poly[(R)-3-hydroxyalkanoate]n(n+1)
      R04254 n (R)-3-Hydroxybutanoyl-CoA  Poly-beta-hydroxybutyrate + n CoA
    2.3.1.305
      R12931 (3R)-3-Hydroxyacyl-[acyl-carrier protein] + UDP-2-acetamido-3-amino-2,3-dideoxy-alpha-D-glucopyranose  Acyl-carrier protein + UDP-2-acetamido-2,3-dideoxy-3-{[(3R)-3-hydroxyacyl]amino}-alpha-D-glucopyranose
    2.3.1.306
      R00454 L-Lysine + Acetyl-CoA  N6-Acetyl-L-lysine + CoA
    2.3.1.307
      R12932 Acetyl-CoA + 6-Diazo-5-oxo-L-norleucine  CoA + N-Acetyl-6-diazo-5-oxo-L-norleucine
    2.3.1.308
      R12978 Acetyl-CoA + N-Terminal-L-methionyl-[tubulin]  N-Terminal-Nalpha-acetyl-L-methionyl-[tubulin] + CoA
    2.3.1.310
      R05587 (S)-2-Benzoylsuccinyl-CoA + CoA  Benzoyl-CoA + Succinyl-CoA
    2.3.1.313
      R13186 Enzyme N6-(lipoyl)lysine + NAD+ + H2O  [Lipoyl-carrier protein]-L-lysine + 2''-O-Lipoyl-ADP-D-ribose + Nicotinamide
    2.3.1.314
      R13298 Acyl-CoA + Phytol  Fatty acid phytyl ester + CoA
    2.3.1.315
      R13299 Succinyl-CoA + Cyclohexane-1-carboxylate  Succinate + Cyclohexane-1-carbonyl-CoA
    2.3.1.316
      R13301 Acetyl-CoA + N-Hydroxyputrescine  N1-Acetyl-N1-hydroxyputrescine + CoA
    2.3.1.317
      R13359 3-Dehydrocarnitine + Acetyl-CoA  Acetoacetate + Betaine-CoA
    2.3.1.318
      R13360 3-Oxoadipate + Acetyl-CoA  Acetoacetate + Succinyl-CoA
    2.3.1.319
      R13361 Triacetate + Acetyl-CoA  Acetoacetate + Acetoacetyl-CoA
    2.3.1.320
      R08172 Baccatin III + beta-Phenylalanoyl-CoA  3'-N-Debenzoyl-2'-deoxytaxol + CoA
    2.3.1.321
      R08171 3'-N-Debenzoyltaxol + Benzoyl-CoA  Paclitaxel + CoA
    2.3.1.322
      R13362 Acetyl-CoA + Rhazimol  CoA + Akuammiline
    2.3.1.323
      R13343 Stemmadenine + Acetyl-CoA  Stemmadenine acetate + CoA
    2.3.1.324
      R13431 2 Chlorogenate  3,5-Dicaffeoylquinate + Quinate
    2.3.1.325
      R13334 Wieland-Gumlich aldehyde + Malonyl-CoA  Prestrychnine + CoA
    2.3.1.326
      R13335 Wieland-Gumlich aldehyde + Acetyl-CoA  Diaboline + CoA
    2.3.1.327
      R13432 11-Methyldodecanoyl-[acp] + L-Phenylalanine  Acyl-carrier protein + N-(11-Methyldodecanoyl)-L-phenylalanine
    2.3.1.328
      R13437 4-Methyl-2-oxopentanoate + Malonyl-[acyl-carrier protein] + Protein N6-(lipoyl)lysine  5-Methyl-3-oxohexanoyl-[acyl-carrier-protein] + [Protein]-N6-[(R)-dihydrolipoyl]-L-lysine + 2 CO2
    2.3.1.329
      R13508 2 (3R)-3-Isocyanobutanoyl-[acyl-carrier protein] + L-Lysyl-[L-lysyl-carrier protein] + 2 NADPH  (3R)-N-[(2S)-1-Hydroxy-6-[(3R)-3-isocyanobutanamido]hexan-2-yl]-3-isocyanobutanamide + [L-Lysyl-carrier protein] + 2 Acyl-carrier protein + 2 NADP+
    2.3.1.330
      R13512 D-Xylulose 5-phosphate + Acyl-carrier protein + Enzyme N6-(lipoyl)lysine  D-Glyceraldehyde 3-phosphate + Glycolyl-[acp] + [Protein]-N6-[(R)-dihydrolipoyl]-L-lysine
      R13513 D-Xylulose 5-phosphate + Enzyme N6-(lipoyl)lysine  D-Glyceraldehyde 3-phosphate + [Lipoyl-carrier protein]-N6-[glycolyl-(R)-dihydrolipoyl]-L-lysine
      R13514 [Lipoyl-carrier protein]-N6-[glycolyl-(R)-dihydrolipoyl]-L-lysine + Acyl-carrier protein  Glycolyl-[acp] + [Protein]-N6-[(R)-dihydrolipoyl]-L-lysine
    2.3.1.331
      R13515 Acetyl-CoA + L-Phenylglycine  (2S)-2-Acetylamino-2-phenylacetic acid + CoA
    2.3.1.333
      R13516 2 Malonyl-CoA + H2O  3-Oxoglutarate + 2 CoA + CO2
    2.3.1.334
      R08430 Ecgonine methyl ester + Benzoyl-CoA  Cocaine + CoA
    2.3.1.335
      R13617 Acyl-carrier protein + 7 Malonyl-CoA  7 CoA + 6-Hydroxymusizin-2-carbonyl-[acyl-carrier protein] + 7 CO2 + 2 H2O
    2.3.1.336
      R13618 Acyl-carrier protein + 8 Malonyl-CoA  (3R)-Atrochrysone-2-carbonyl-[acyl-carrier protein] + 8 CO2 + 2 H2O + 8 CoA
    2.3.1.-
      R01624 Acetyl-CoA + Acyl-carrier protein  CoA + Acetyl-[acyl-carrier protein]
      R01626 Malonyl-CoA + Acyl-carrier protein  CoA + Malonyl-[acyl-carrier protein]
      R02152 Histamine + Acetyl-CoA  4-(beta-Acetylaminoethyl)imidazole + CoA
      R04355 Acetyl-[acyl-carrier protein] + Malonyl-[acyl-carrier protein]  Acetoacetyl-[acp] + CO2 + Acyl-carrier protein
      R04361 Acyl-CoA + 1-Alkyl-sn-glycero-3-phosphate  CoA + 2-Acyl-1-alkyl-sn-glycero-3-phosphate
      R04364 2,3,4,5-Tetrahydrodipicolinate + Acetyl-CoA + H2O  N-Acetyl-L-2-amino-6-oxopimelate + CoA
      R04428 (3R)-3-Hydroxybutanoyl-[acyl-carrier protein]  But-2-enoyl-[acyl-carrier protein] + H2O
      R04429 Butyryl-[acp] + NAD+  But-2-enoyl-[acyl-carrier protein] + NADH + H+
      R04533 (3R)-3-Hydroxybutanoyl-[acyl-carrier protein] + NADP+  Acetoacetyl-[acp] + NADPH + H+
      R04534 (3R)-3-Hydroxydecanoyl-[acyl-carrier protein] + NADP+  3-Oxodecanoyl-[acp] + NADPH
      R04535 (3R)-3-Hydroxydecanoyl-[acyl-carrier protein]  trans-Dec-2-enoyl-[acp] + H2O
      R04536 (3R)-3-Hydroxyoctanoyl-[acyl-carrier protein] + NADP+  3-Oxooctanoyl-[acp] + NADPH + H+
      R04537 (3R)-3-Hydroxyoctanoyl-[acyl-carrier protein]  trans-Oct-2-enoyl-[acp] + H2O
      R04543 (3R)-3-Hydroxypalmitoyl-[acyl-carrier protein] + NADP+  3-Oxohexadecanoyl-[acp] + NADPH + H+
      R04544 (3R)-3-Hydroxypalmitoyl-[acyl-carrier protein]  trans-Hexadec-2-enoyl-[acp] + H2O
      R04566 (3R)-3-Hydroxytetradecanoyl-[acyl-carrier protein] + NADP+  3-Oxotetradecanoyl-[acp] + NADPH + H+
      R04568 (3R)-3-Hydroxytetradecanoyl-[acyl-carrier protein]  trans-Tetradec-2-enoyl-[acp] + H2O
      R04724 Dodecanoyl-[acyl-carrier protein] + NAD+  trans-Dodec-2-enoyl-[acp] + NADH + H+
      R04726 Dodecanoyl-[acyl-carrier protein] + Malonyl-[acyl-carrier protein]  3-Oxotetradecanoyl-[acp] + CO2 + Acyl-carrier protein
      R04777 4-Hydroxyphenylacetyl-CoA + Glycine  p-Hydroxyphenylacetylglycine + CoA
      R04952 Butyryl-[acp] + Malonyl-[acyl-carrier protein]  3-Oxohexanoyl-[acp] + CO2 + Acyl-carrier protein
      R04953 (3R)-3-Hydroxyhexanoyl-[acyl-carrier protein] + NADP+  3-Oxohexanoyl-[acp] + NADPH + H+
      R04954 (3R)-3-Hydroxyhexanoyl-[acyl-carrier protein]  trans-Hex-2-enoyl-[acp] + H2O
      R04955 Hexanoyl-[acp] + NAD+  trans-Hex-2-enoyl-[acp] + NADH + H+
      R04957 Hexanoyl-[acp] + Malonyl-[acyl-carrier protein]  3-Oxooctanoyl-[acp] + CO2 + Acyl-carrier protein
      R04958 Octanoyl-[acp] + NAD+  trans-Oct-2-enoyl-[acp] + NADH + H+
      R04960 Octanoyl-[acp] + Malonyl-[acyl-carrier protein]  3-Oxodecanoyl-[acp] + CO2 + Acyl-carrier protein
      R04961 Decanoyl-[acp] + NAD+  trans-Dec-2-enoyl-[acp] + NADH + H+
      R04963 Decanoyl-[acp] + Malonyl-[acyl-carrier protein]  3-Oxododecanoyl-[acp] + CO2 + Acyl-carrier protein
      R04964 (3R)-3-Hydroxydodecanoyl-[acyl-carrier protein] + NADP+  3-Oxododecanoyl-[acp] + NADPH + H+
      R04965 (3R)-3-Hydroxydodecanoyl-[acyl-carrier protein]  trans-Dodec-2-enoyl-[acp] + H2O
      R04966 Tetradecanoyl-[acp] + NAD+  trans-Tetradec-2-enoyl-[acp] + NADH + H+
      R04968 Tetradecanoyl-[acp] + Malonyl-[acyl-carrier protein]  3-Oxohexadecanoyl-[acp] + CO2 + Acyl-carrier protein
      R04969 Hexadecanoyl-[acp] + NAD+  trans-Hexadec-2-enoyl-[acp] + NADH + H+
      R05506 Benzoylacetyl-CoA + CoA  Benzoyl-CoA + Acetyl-CoA
      R06414 2,6-Dimethyl-5-methylene-3-oxo-heptanoyl-CoA + CoA  3-Isopropylbut-3-enoyl-CoA + Propanoyl-CoA
      R06635 Acetyl-CoA + 7 Malonyl-CoA + Acyl-carrier protein  3,5,7,9,11,13,15-Heptaoxo-hexadecanoyl-[acp] + 7 CO2 + 7 CoA
      R06637 Butanoyl-CoA + 7 Malonyl-CoA + Acyl-carrier protein  3,5,7,9,11,13,15-Heptaoxo-octadecanoyl-[acp] + 7 CO2 + 7 CoA
      R06641 Malonamoyl-CoA + 8 Malonyl-CoA + Acyl-carrier protein  18-Carbamoyl-3,5,7,9,11,13,15,17-octaoxooctadecanoyl-[acp] + 8 CO2 + 9 CoA
      R06643 10 Malonyl-CoA + Acyl-carrier protein  3,5,7,9,11,13,15,17,19-Nonaoxo-eicosanoyl-[acp] + 10 CO2 + 10 CoA
      R06644 Propanoyl-CoA + 9 Malonyl-CoA + Acyl-carrier protein  3,5,7,9,11,13,15,17,19-Nonaoxo-henicosanoyl-[acp] + 9 CO2 + 9 CoA
      R06645 Butanoyl-CoA + 9 Malonyl-CoA + Acyl-carrier protein  3,5,7,9,11,13,15,17,19-Nonaoxo-docosanoyl-[acp] + 9 CO2 + 9 CoA
      R06908 Naphthyl-2-oxomethyl-succinyl-CoA + CoA  2-Naphthoyl-CoA + Succinyl-CoA
      R07382 1-(1-Alkenyl)-sn-glycero-3-phosphate + Acyl-CoA  2-Acyl-1-(1-alkenyl)-sn-glycero-3-phosphate + CoA
      R07656 Glucosyl-4,4'-diaponeurosporenoate  Staphyloxanthin
      R07762 Hexadecanoyl-[acp] + Malonyl-[acyl-carrier protein]  3-Oxostearoyl-[acp] + Acyl-carrier protein + CO2
      R07763 3-Oxostearoyl-[acp] + NADPH + H+  (3R)-3-Hydroxyoctadecanoyl-[acyl-carrier protein] + NADP+
      R07764 (3R)-3-Hydroxyoctadecanoyl-[acyl-carrier protein]  (2E)-Octadecenoyl-[acp] + H2O
      R07765 (2E)-Octadecenoyl-[acp] + NADH + H+  Octadecanoyl-[acyl-carrier protein] + NAD+
      R07833 3-Hydroxy-5-oxohexanoyl-CoA + CoA  (S)-3-Hydroxybutanoyl-CoA + Acetyl-CoA
      R07884 Pelargonidin 3-O-(6-O-malonyl-beta-D-glucoside) + Malonyl-CoA  Pelargonidin 3-O-3'',6''-O-dimalonylglucoside + CoA
      R07885 Cyanidin 3-O-(6-O-malonyl-beta-D-glucoside) + Malonyl-CoA  Cyanidin 3-O-3'',6''-O-dimalonylglucoside + CoA
      R07886 Delphinidin 3-O-(6''-O-malonyl)-beta-D-glucoside + Malonyl-CoA  Delphinidin 3-O-3'',6''-O-dimalonylglucoside + CoA
      R07924 Albireodelphin  Gentiodelphin
      R08453 Deacetylcolchicine + Acetyl-CoA  Colchicine + CoA
      R08819 Amaranthin + 1-O-Feruloyl-beta-D-glucose  Celosianin II + D-Glucose
      R08823 Betanin + 1-O-Feruloyl-beta-D-glucose  Lampranthin II + D-Glucose
      R09034 Acyl-CoA + 1-Acylglycerophosphoinositol  CoA + 1-Phosphatidyl-D-myo-inositol
      R09035 Acyl-CoA + 1-Acyl-sn-glycero-3-phosphoserine  CoA + Phosphatidylserine
      R09036 Acyl-CoA + 1-Acyl-sn-glycero-3-phosphoglycerol  CoA + Phosphatidylglycerol
      R09037 Acyl-CoA + Monolysocardiolipin  CoA + Cardiolipin
      R09256 p-Coumaroyl-CoA + Putrescine  CoA + p-Coumaroylputrescine
      R09257 Feruloyl-CoA + Putrescine  CoA + Feruloylputrescine
      R09258 8 Malonyl-CoA + Acyl-carrier protein  3,5,7,9,11,13,15-Heptaoxo-hexadecanoyl-[acp] + 8 CO2 + 8 CoA
      R10253 Coniferyl alcohol + Acetyl-CoA  Coniferyl acetate + CoA
      R10254 4-Coumaryl alcohol + Acetyl-CoA  Coumaryl acetate + CoA
      R10700 Hexadecanoyl-[acp] + CoA  Palmitoyl-CoA + Acyl-carrier protein
      R10745 Acetyl-CoA + Thienamycin  CoA + N-Acetylthienamycin
      R10746 Acetyl-CoA + Deacetylepithienamycin F  CoA + Epithienamycin F
      R10893 Acetyl-CoA + Tabtoxinine-beta-lactam  CoA + N1-Acetyl-tabtoxinine-beta-lactam
      R11412 Acetyl-CoA + 3 Malonyl-CoA + Acyl-carrier protein  Orsellinate-[acp] + 4 CoA + 3 CO2 + H2O
      R11665 Pyrrole-2-carbonyl-[pcp] + Acyl-carrier protein  Pyrrolyl-2-carboxyl-S-[acyl-carrier protein] + Peptidyl-carrier protein
      R12049 Anthraniloyl-CoA + 2 Malonyl-CoA  2-Methylquinolin-4-ol + 3 CO2 + 3 CoA
      R12193 Octadecanoyl-[acyl-carrier protein] + H. pylori KDO2-lipid IVA  Stearoyl-KDO2-lipid IVA + Acyl-carrier protein
      R12194 Tetradecanoyl-[acp] + Stearoyl-KDO2-lipid IVA  H. pylori KDO2-lipid A + Acyl-carrier protein
      R12328 Acetyl-CoA + n Malonyl-CoA + n NADPH + n NADH + 2n H+  Long-chain acyl-CoA + n CoA + n CO2 + n NADP+ + n NAD+ + n H2O
      R12430 Octanoyl-[acp] + CoA  Octanoyl-CoA + Acyl-carrier protein
      R12431 Octanoyl-CoA + Lipoyl-carrier protein E2  [Lipoyl-carrier protein E2]-N6-octanoyl-L-lysine + CoA
      R12549 Acetyl-CoA + dTDP-3-amino-3,6-dideoxy-D-glucose  CoA + dTDP-3-acetamido-3,6-dideoxy-alpha-D-glucose
      R12561 UDP-4-amino-4,6-dideoxy-N-acetyl-beta-L-idosamine + Acetyl-CoA  UDP-2,4-diacetamido-2,4,6-trideoxy-beta-L-idose + CoA
      R12701 Heptaprenylglycerol + 2 Acetyl-CoA  Diacetylheptaprenylglycerol + 2 CoA
      R12840 Cucurbitacin D + Acetyl-CoA  Cucurbitacin B + CoA
      R12841 Cucurbitacin I + Acetyl-CoA  Cucurbitacin E + CoA
      R12845 Deacetylcucurbitacin C + Acetyl-CoA  Cucurbitacin C + CoA
      R13096 D-Glutamate + Acetyl-CoA  N-Acetyl-D-glutamate + CoA
      R13145 Acetyl-CoA + 5 Malonyl-CoA + Acyl-carrier protein  Dodecapentaenoyl-[acyl-carrier protein]
      R13255 Acetyl-CoA + n Malonyl-CoA + n NADPH + n NADH + 2n H+  Very-long-chain acyl-CoA + n CoA + n CO2 + n NADP+ + n NAD+ + n H2O
      R13278 Trehalose monomycolate + AGP  alpha,alpha-Trehalose + mAGP
      R13280 Trehalose monomycolate + D-Glucose  alpha,alpha-Trehalose + Glucose monomycolate
      R13396 C22964 + Stearoyl-CoA  C22965 + CoA
      R13397 C22967 + Cerotoyl-CoA  C22968 + CoA
      R13548 8-Dehydroxythienamycin + Acetyl-CoA  PS-5 + CoA
      R13552 3-Dehydrosphinganine + Acyl-CoA  Oxidized ceramide + CoA
      R13588 N-Hydroxyputrescine + Succinyl-CoA  N1-Hydroxy-N1-succinylputrescine + CoA
      R13594 N4-Hydroxy-1-aminopropane + Acetyl-CoA  N4-Acetyl-N4-hydroxy-1-aminopropane + CoA
      R13599 N-Hydroxycadaverine + Succinyl-CoA  N1-Hydroxy-N1-succinylcadaverine + CoA
      R13600 N-Hydroxycadaverine + Acetyl-CoA  N-Hydroxy-N-acetylcadaverine + CoA
      R13602 Desferrioxamine G1 + ATP  Desferrioxamine E + Diphosphate + AMP
  2.3.2 Aminoacyltransferases
    2.3.2.1
      R04011 L-Glutamine + D-Glutamyl-peptide  Ammonia + 5-L-Glutamyl-D-glutamyl-peptide
      R04012 D-Glutamine + D-Glutamyl-peptide  Ammonia + 5-D-Glutamyl-D-glutamyl-peptide
    2.3.2.2
      R04159 (5-L-Glutamyl)-peptide + Amino acid  Peptide + 5-L-Glutamyl amino acid
      R01262 Glutathione + L-Amino acid  Cys-Gly + (5-L-Glutamyl)-L-amino acid
      R01687 (5-L-Glutamyl)-peptide + Taurine  Peptide + 5-L-Glutamyl-taurine
      R03867 Leukotriene C4 + Amino acid  Leukotriene D4 + 5-L-Glutamyl amino acid
      R03916 R-S-Glutathione + H2O  R-S-Cysteinylglycine + L-Glutamate
      R03970 3-Cyano-L-alanine + L-Glutamate  gamma-Glutamyl-beta-cyanoalanine + H2O
      R03971 3-Aminopropiononitrile + L-Glutamate  gamma-Glutamyl-beta-aminopropiononitrile + H2O
      R04935 (5-L-Glutamyl)-peptide + Se-Methyl-L-selenocysteine  Peptide + gamma-Glutamyl-Se-methylselenocysteine
    2.3.2.3
      R03771 L-Lysyl-tRNA + Phosphatidylglycerol  tRNA(Lys) + 3-O-L-Lysyl-1-O-phosphatidylglycerol
    2.3.2.5
      R04058 L-Glutaminyl-peptide  5-Oxoprolyl-peptide + Ammonia
    2.3.2.6
      R11443 L-Leucyl-tRNA + L-Lysyl-protein  tRNA(Leu) + L-Leucyl-L-lysyl-protein
      R11444 L-Leucyl-tRNA + L-Arginyl-protein  tRNA(Leu) + L-Leucyl-L-arginyl-protein
      R03813 L-Leucyl-tRNA + Protein  tRNA(Leu) + L-Leucyl-protein
    2.3.2.7
      R01485 L-Asparagine + Hydroxylamine  Ammonia + beta-L-Aspartylhydroxamate
    2.3.2.8
      R03862 L-Arginyl-tRNA(Arg) + Protein  tRNA(Arg) + L-Arginyl-protein
    2.3.2.9
      R03609 Agaritine + Acceptor  4-Hydroxymethylphenylhydrazine + gamma-L-Glutamyl-acceptor
    2.3.2.10
      R04613 UDPMurNAc(oyl-L-Ala-D-gamma-Glu-L-Lys-D-Ala-D-Ala) + L-Alanyl-tRNA  UDP-N-acetylmuramoyl-L-alanyl-gamma-D-glutamyl-N6-(L-alanyl)-L-lysyl-D-alanyl-D-alanine + tRNA(Ala)
      R08779 L-Alanyl-tRNA + Undecaprenyl-diphospho-N-acetylmuramoyl-(N-acetylglucosamine)-L-alanyl-gamma-D-glutamyl-L-lysyl-D-alanyl-D-alanine  tRNA(Ala) + Undecaprenyl-diphospho-N-acetylmuramoyl-(N-acetylglucosamine)-L-alanyl-gamma-D-glutamyl-L-lysyl-(L-alanyl)-D-alanyl-D-alanine
    2.3.2.11
      R03039 L-Alanyl-tRNA + Phosphatidylglycerol  tRNA(Ala) + 3-O-L-Alanyl-1-O-phosphatidylglycerol
    2.3.2.12
      R04685 Aminoacyl-tRNA + Peptidyl-tRNA  tRNA + Peptidyl-aminoacyl-tRNA
    2.3.2.13
      R03983 Protein glutamine + Alkylamine  Protein N5-alkylglutamine + Ammonia
    2.3.2.14
      R01149 D-Alanine + L-Glutamine  Ammonia + gamma-L-Glutamyl-D-alanine
    2.3.2.15
      R03956 Glutathione + [Glu(-Cys)]n-Gly  Glycine + [Glu(-Cys)]n+1-Gly
    2.3.2.16
      R08776 Glycyl-tRNA(Gly) + Undecaprenyl-diphospho-N-acetylmuramoyl-(N-acetylglucosamine)-L-alanyl-D-isoglutaminyl-L-lysyl-D-alanyl-D-alanine  tRNA(Gly) + Undecaprenyl-diphospho-N-acetylmuramoyl-(N-acetylglucosamine)-L-alanyl-D-isoglutaminyl-L-lysyl-(glycyl)-D-alanyl-D-alanine
    2.3.2.17
      R08777 2 Glycyl-tRNA(Gly) + Undecaprenyl-diphospho-N-acetylmuramoyl-(N-acetylglucosamine)-L-alanyl-D-isoglutaminyl-L-lysyl-(glycyl)-D-alanyl-D-alanine  2 tRNA(Gly) + Undecaprenyl-diphospho-N-acetylmuramoyl-(N-acetylglucosamine)-L-alanyl-D-isoglutaminyl-L-lysyl-(glycyl)3-D-alanyl-D-alanine
    2.3.2.18
      R08778 2 Glycyl-tRNA(Gly) + Undecaprenyl-diphospho-N-acetylmuramoyl-(N-acetylglucosamine)-L-alanyl-D-isoglutaminyl-L-lysyl-(glycyl)3-D-alanyl-D-alanine  2 tRNA(Gly) + Undecaprenyl-diphospho-N-acetylmuramoyl-(N-acetylglucosamine)-L-alanyl-D-isoglutaminyl-L-lysyl-(glycyl)5-D-alanyl-D-alanine
    2.3.2.19
      R08909 4-(gamma-L-Glutamylamino)-(2S)-2-hydroxybutanoyl-[acp] + Ribostamycin  Acyl-carrier protein + gamma-L-Glutamyl-butirosin B
    2.3.2.20
      R10334 L-Leucyl-tRNA + L-Phenylalanyl-tRNA(Phe)  tRNA(Leu) + tRNA(Phe) + Cyclo(L-leucyl-L-phenylalanyl)
    2.3.2.21
      R10335 2 L-Tyrosyl-tRNA(Tyr)  2 tRNA(Tyr) + Cyclo(L-tyrosyl-L-tyrosyl)
    2.3.2.22
      R10336 2 L-Leucyl-tRNA  2 tRNA(Leu) + Cyclo(L-leucyl-L-leucyl)
    2.3.2.28
      R11103 L-allo-Isoleucyl-[peptidyl-carrier protein] + Peptidyl-carrier protein  Peptidyl-carrier protein + L-allo-Isoleucyl-[peptidyl-carrier protein]
    2.3.2.29
      R11547 L-Leucyl-tRNA + L-Glutamyl-protein  tRNA(Leu) + L-Leucyl-L-glutamyl-protein
      R11548 L-Leucyl-tRNA + L-Aspartyl-protein  tRNA(Leu) + L-Leucyl-L-aspartyl-protein
    2.3.2.30
      R11801 L-Ornithine + (3R)-3-Hydroxyacyl-[acyl-carrier protein]  Lyso-ornithine lipid + Acyl-carrier protein
    2.3.2.35
      R12626 (6E)-8-Methylnon-6-enoyl-CoA + Vanillylamine  Capsaicin + CoA
    2.3.2.37
      R13187 L-Aspartyl-tRNA(Asp) + Ergosterol  tRNA(Asp) + Ergosteryl-3beta-O-L-aspartate
    2.3.2.38
      R13433 (3R)-3-Methyl-L-phenylalanyl-[peptidyl carrier-protein] + (Sulfonamide-N)(L-isoleucyl)altemicidin  Peptidyl-carrier protein + SB-203208
    2.3.2.39
      R13434 L-Isoleucyl-tRNA(Ile) + Altemicidin  tRNA(Ile) + (Sulfonamide-N)(L-isoleucyl)altemicidin
    2.3.2.-
      R05055 Leukotriene D4 + H2O  Leukotriene E4 + Glycine
      R05207 Leukotriene E4 + L-Glutamate  Leukotriene F4 + H2O
      R08780 L-Alanyl-tRNA + Undecaprenyl-diphospho-N-acetylmuramoyl-(N-acetylglucosamine)-L-alanyl-gamma-D-glutamyl-L-lysyl-(L-alanyl)-D-alanyl-D-alanine  tRNA(Ala) + Undecaprenyl-diphospho-N-acetylmuramoyl-(N-acetylglucosamine)-L-alanyl-gamma-D-glutamyl-L-lysyl-(L-alanyl-L-alanyl)-D-alanyl-D-alanine
  2.3.3 Acyl groups converted into alkyl groups on transfer
    2.3.3.1
      R00351 Citrate + CoA  Acetyl-CoA + H2O + Oxaloacetate
    2.3.3.2
      R03735 (2S,3S)-2-Hydroxytridecane-1,2,3-tricarboxylate + CoA  Lauroyl-CoA + H2O + Oxaloacetate
    2.3.3.3
      R00351 Citrate + CoA  Acetyl-CoA + H2O + Oxaloacetate
    2.3.3.4
      R03859 (3S,4S)-3-Hydroxytetradecane-1,3,4-tricarboxylate + CoA  Lauroyl-CoA + H2O + 2-Oxoglutarate
    2.3.3.5
      R00931 2-Methylcitrate + CoA  Propanoyl-CoA + Oxaloacetate + H2O
      R00351 Citrate + CoA  Acetyl-CoA + H2O + Oxaloacetate
    2.3.3.6
      R00998 (R)-2-Ethylmalate + CoA  Acetyl-CoA + H2O + 2-Oxobutanoate
    2.3.3.7
      R01180 3-Ethylmalate + CoA  Butanoyl-CoA + H2O + Glyoxylate
    2.3.3.8
      R00352 ATP + Citrate + CoA  ADP + Orthophosphate + Acetyl-CoA + Oxaloacetate
    2.3.3.9
      R00472 (S)-Malate + CoA  Acetyl-CoA + H2O + Glyoxylate
    2.3.3.10
      R01978 (S)-3-Hydroxy-3-methylglutaryl-CoA + CoA  Acetyl-CoA + H2O + Acetoacetyl-CoA
    2.3.3.11
      R00932 2-Hydroxyglutarate + CoA  Propanoyl-CoA + H2O + Glyoxylate
    2.3.3.12
      R03040 3-Propylmalate + CoA  Pentanoyl-CoA + H2O + Glyoxylate
    2.3.3.13

Name of this hierarchy: Enzymatic Reactions
KEGG BRITE hierarchy br08201
